Pathway figure: Homocysteine metabolic pathways
Paper: Homocysteine is transported by the microvillous plasma membrane of human placenta. Eleni Tsitsiou, et al. J Inherit Metab Dis. ;34(1):57-65. PMC2966547, F1
Possible Homo sapiens genes, matched automatically to the figure's text: HLA-DRB1, MTHFR, BHMT, CBS

Caption: Homocysteine metabolic pathways. Homocysteine can be metabolised by three metabolic pathways in tissues. (1) Remethylation to methionine using 5-methyltetrahydrofolate (5-MTHF) as methyl donor, catalysed by the vitamin B12-dependent action of methionine synthase (MS). THF is then re-cycled to form 5-MTHF, catalysed by 5,10-methylene tetrahydrofolate reductase (MTHFR). Methionine then acts as the precursor for the ATP-dependent synthesis of the primary methyl donor S-adenosylmethionine (SAM) which is involved in various methylation reactions, producing homocysteine and methylated acceptor(s). (2) Betaine can be utilized as an alternative methyl donor to generate methionine and dimethylglycine (DMG), catalysed by betaine-homocysteine methyltransferase (BHMT). (3) Homocysteine can enter the transsulphuration pathway being converted to cysteine through the action of cystathionine β-synthase (CβS)
